C1b-C1b:C6a+*-*+S2a:N1a-N1a
KEGG reaction class RC02880 (atom-type changes at the reaction centre, the different atoms and the matched atoms)

Substrate-product pairs:
* Glycine / [Protein]-S8-aminomethyldihydrolipoyllysine

Reactions:
* Glycine + Lipoylprotein <=> [Protein]-S8-aminomethyldihydrolipoyllysine + CO2 (R03425)

Pathways:
* Glycine, serine and threonine metabolism (rn00260)
* Lipoic acid metabolism (rn00785)
* Metabolic pathways (rn01100)

Orthologs:
* glycine cleavage system P protein (glycine dehydrogenase) [EC:1.4.4.2] (K00281)
* glycine cleavage system P protein (glycine dehydrogenase) subunit 1 [EC:1.4.4.2] (K00282)
* glycine cleavage system P protein (glycine dehydrogenase) subunit 2 [EC:1.4.4.2] (K00283)
